Lipid IV(A) biosynthesis in Burkholderia mallei (strain SAVP1)

Class: Glycolipid biosynthesis

Sub-pathway: lipid IV(A) from (3R)-3-hydroxytetradecanoyl-[acyl-carrier-protein] and UDP-N-acetyl-alpha-D-glucosamine
Step 1 of 6: Acyl-[acyl-carrier-protein]--UDP-N-acetylglucosamine O-acyltransferase, gene lpxA (BMASAVP1_A2043), UniProt A1V556, EC 2.3.1.129
  a (3R)-hydroxyacyl-[ACP] + UDP-N-acetyl-alpha-D-glucosamine = a UDP-3-O-[(3R)-3-hydroxyacyl]-N-acetyl-alpha-D-glucosamine + holo-[ACP] [RHEA:67812]
  Location: Cytoplasm
  Evidence for the pathway: by sequence model
Step 2 of 6: UDP-3-O-acyl-N-acetylglucosamine deacetylase, gene lpxC (BMASAVP1_A0464), UniProt A1V0R0, EC 3.5.1.108
  a UDP-3-O-[(3R)-3-hydroxyacyl]-N-acetyl-alpha-D-glucosamine + H2O = a UDP-3-O-[(3R)-3-hydroxyacyl]-alpha-D-glucosamine + acetate [RHEA:67816]
  Cofactors: Zn(2+)
  Function: Catalyzes the hydrolysis of UDP-3-O-myristoyl-N-acetylglucosamine to form UDP-3-O-myristoylglucosamine and acetate, the committed step in lipid A biosynthesis.
  Evidence for the pathway: by sequence model
